# PTPRM
Organism: Homo sapiens
Identifier: P28827
Protein name: Receptor-type tyrosine-protein phosphatase mu

Regulation collected from pathway and interaction resources:
PTPRM (Receptor-type tyrosine-protein phosphatase mu) acts on PTPRM [CellChatDB, Cellinker, HINT, HPRD, ICELLNET, IntAct, Lit-BM-17, connectomeDB2020; PMID 32589946, 9531566, 10809770, 12376545, 15978577, 36436563, 7961788, 8394372, 9346878]
CDH1 (Cadherin-1) acts on PTPRM [CellTalkDB, Cellinker, DIP, Fantom5, HPRD, Ramilowski2015, STRING, connectomeDB2020, iTALK; PMID 9531566, 15588985, 7642713]
DSCAM (Cell adhesion molecule DSCAM) acts on PTPRM [Cellinker, ICELLNET, Wojtowicz2020; PMID 32822567]
DSCAML1 (Cell adhesion molecule DSCAML1) acts on PTPRM [Cellinker, ICELLNET, Wojtowicz2020; PMID 32822567]
Signalling regulators without a cited paper, each activates PTPRM: AFDN, NECTIN3 [Wang]
AR (Androgen receptor) induces transcription of PTPRM [DoRothEA-A, DoRothEA-reviews, HTRIdb, ReMap, DoRothEA confidence A; PMID 17721441, 20610535]
TP73 (Tumor protein p73) regulates transcription of PTPRM [HTRIdb; PMID 21245298]
hsa-miR-205-5p targets the mRNA of PTPRM [miRTarBase; PMID 23497265]
Binding partners, no direction known: RACK1 [BioGRID, HPRD, InnateDB, Lit-BM-17; PMID 11801604, 11278757]

Intercellular roles and location: adhesion, cell adhesion, cell surface, cell surface ligand, extracellular, intracellular, ligand, plasma membrane, plasma membrane transmembrane, receptor, transmembrane
NetPath pathways: Androgen receptor (AR)